SHKBP1 (SH3KBP1 binding protein 1)
Signalling relations curated in SPIKE. Organism: Homo sapiens.

Interacts with: COL7A1 (IP) [PMID 16169070]